A compound

## Properties
* Formula: C10H14O2
* Exact mass: 166.0994
* Mol weight: 166.22

## Reactions
* this compound <=> Iridodial (R02008)
* (6E)-8-Hydroxygeraniol + 2 NADP+ <=> this compound + 2 NADPH + 2 H+ (R08499, EC 1.1.1.324)
* (6E)-8-Hydroxygeranial + NADP+ <=> this compound + NADPH + H+ (R09927, EC 1.1.1.324)
* (6E)-8-Oxogeraniol + NADP+ <=> this compound + NADPH + H+ (R09929, EC 1.1.1.324)
* this compound + NADH + H+ <=> (S)-8-Oxocitronellyl enol + NAD+ (R12517, EC 1.3.1.122)
* this compound + NADPH + H+ <=> (S)-8-Oxocitronellyl enol + NADP+ (R12518, EC 1.3.1.122)
* this compound + NADPH + H+ <=> (R)-8-Oxocitronellyl enol + NADP+ (R12519, EC 1.3.1.123)

## Pathways
* Monoterpenoid biosynthesis (map00902)
* Metabolic pathways (map01100)
* Biosynthesis of secondary metabolites (map01110)

## Classification
* Lipids > PR  Prenol lipids > PR01 Isoprenoids > PR0102 C10 isoprenoids (monoterpenes) > PR010201 Acyclic monoterpenoids
* Phytochemical compounds > Terpenoids > Monoterpenoids (C10) > Linear monoterpenes

Name of this compound: (6E)-8-Oxogeranial
KEGG compound C17622
Also called: 10-Oxogeranial; 8-Oxogeranial

## Cross-references
* PubChem: 96023966
* PDB-CCD: XOG[PDBj]
* NIKKAJI: J1.586.658F
